Reaction: UDP + Undecaprenyl-diphospho-N-glycolylmuramoyl-(N-acetylglucosamine)-L-ala-D-glu-meso-2,6-diaminopimeloyl-D-ala-D-ala = UDP-N-acetyl-alpha-D-glucosamine + Undecaprenyl-diphospho-N-glycolylmuramoyl-L-alanyl-D-glutamyl-meso-2,6-diaminopimeloyl-D-alanyl-D-alanine
Not balanced or not checked.
Compounds:
- UDP (MNXM1102128; chebi:58223), C9H11N2O12P2, charge -3, SMILES O=C1C=CN([C@@H]2O[C@H](COP(=O)([O-])OP(=O)([O-])[O-])[C@@H](O)[C@H]2O)C(=O)N1
- Undecaprenyl-diphospho-N-glycolylmuramoyl-(N-acetylglucosamine)-L-ala-D-glu-meso-2,6-diaminopimeloyl-D-ala-D-ala (MNXM13230; biggM:ugagmda)
- UDP-N-acetyl-alpha-D-glucosamine (MNXM1104529; chebi:57705), C17H25N3O17P2, charge -2, SMILES CC(=O)N[C@H]1[C@@H](OP(=O)([O-])OP(=O)([O-])OC[C@H]2O[C@@H](N3C=CC(=O)NC3=O)[C@H](O)[C@@H]2O)O[C@H](CO)[C@@H](O)[C@@H]1O
- Undecaprenyl-diphospho-N-glycolylmuramoyl-L-alanyl-D-glutamyl-meso-2,6-diaminopimeloyl-D-alanyl-D-alanine (MNXM7873; biggM:ugggmda)

The same reaction in each source database:
- BiGG: H+ + UDP C9H11N2O12P2 + Undecaprenyl-diphospho-N-glycolylmuramoyl-(N-acetylglucosamine)-L-ala-D-glu-meso-2,6-diaminopimeloyl-D-ala-D-ala = UDP-N-acetyl-D-glucosamine + Undecaprenyl-diphospho-N-glycolylmuramoyl-L-alanyl-D-glutamyl-meso-2,6-diaminopimeloyl-D-alanyl-D-alanine
- ModelSEED: UDP-N-acetylglucosamine + Undecaprenyl-diphospho-N-glycolylmuramoyl-L-alanyl-D-glutamyl-meso-2,6-diaminopimeloyl-D-alanyl-D-alanine = UDP + Undecaprenyl-diphospho-N-glycolylmuramoyl-(N-acetylglucosamine)-L-ala-D-glu-meso-2,6-diaminopimeloyl-D-ala-D-ala

Names: UDP-N-glycolylglucosamine-N-acetylmuramyl-(pentapeptide)pyrophosphoryl-undecaprenol N-acetylglucosamine transferase; UGGPT3

Source identifiers: BiGG UGGPT3, ModelSEED rxn10776
MetaNetX MNXR188962
